MNXR164190: reaction in the MetaNetX namespace

Reaction: 2,3,4-tribromo-1H-pyrrole (MNXM1100883) + CO2 (MNXM13) = tribromopyrrole-2-carboxylate (MNXM1100957) + H(+) (MNXM1)
Mass and charge balanced.
EC numbers: 4.1.1

The same reaction in each source database:
- MetaCyc RXN-19074: tribromopyrrole-2-carboxylate + H+ => 2,3,4-tribromo-1H-pyrrole + CO2
- ModelSEED rxn44041: H+ + tribromopyrrole-2-carboxylate = CO2 + 2,3,4-tribromo-1H-pyrrole
